ModelSEED biochemistry: compounds

Phosalone (cpd07913): formula C12H15ClNO4PS2, charge 0, mass 367.0; SMILES CCOP(=S)(OCC)SCn1c(=O)oc2cc(Cl)ccc21; InChIKey IOUNQDKNJZEDEP-UHFFFAOYSA-N; synonyms Agria 1060 A; KEGG C11028
Fluazifop butyl (cpd07914): formula C19H20F3NO4, charge 0, mass 383.0; SMILES CCCCOC(=O)C(C)Oc1ccc(Oc2ccc(C(F)(F)F)cn2)cc1; InChIKey VAIZTNZGPYBOGF-UHFFFAOYSA-N; KEGG C11029
Quinalphos (cpd07915): formula C12H15N2O3PS, charge 0, mass 298.0; SMILES CCOP(=S)(OCC)Oc1cnc2ccccc2n1; InChIKey JYQUHIFYBATCCY-UHFFFAOYSA-N; KEGG C11030
Haloxyfop methyl (cpd07916): formula C16H13ClF3NO4, charge 0, mass 375.0; SMILES COC(=O)C(C)Oc1ccc(Oc2ncc(C(F)(F)F)cc2Cl)cc1; InChIKey MFSWTRQUCLNFOM-UHFFFAOYSA-N; synonyms Haloxyfop methyl ester; KEGG C11031
Trichlopyr (cpd07917): formula C7H3Cl3NO3, charge -1, mass 254.0; SMILES O=C([O-])COc1nc(Cl)c(Cl)cc1Cl; InChIKey REEQLXCGVXDJSQ-UHFFFAOYSA-M; synonyms Triclopyr; KEGG C11032
MK-129 (cpd07919): formula C21H18ClNO3, charge 0, mass 367.0; SMILES O=C1C2=C(CCCC2)C(=O)N1c1ccc(OCc2ccc(Cl)cc2)cc1; InChIKey ZHKWNOGSHWXSDY-UHFFFAOYSA-N; synonyms 2-[p-(p-Chlorobenzyloxy)phenyl]-4,5,6,7-tetrahydroisoindoline-1,3-dione; KEGG C11034
S-53482 (cpd07920): formula C19H15FN2O4, charge 0, mass 354.0; SMILES C#CCN1C(=O)COc2cc(F)c(N3C(=O)C4=C(CCCC4)C3=O)cc21; InChIKey FOUWCSDKDDHKQP-UHFFFAOYSA-N; synonyms Flumioxazin; KEGG C11035
2'-Deoxy-5-hydroxymethylcytidine-5'-triphosphate (cpd07924): formula C10H15N3O14P3, charge -3, mass 494.0; SMILES Nc1nc(=O)n([C@H]2C[C@H](O)[C@@H](COP(=O)([O-])OP(=O)(O)OP(=O)([O-])[O-])O2)cc1CO; InChIKey DLHNIFPAUZVLLA-XLPZGREQSA-K; KEGG C11039; MetaCyc DEOXY-OH-METHYLCYTIDINE-TRIPHOSPHATE; reaction: ATP + 2'-Deoxy-5-hydroxymethylcytidine-5'-diphosphate <=> ADP + 2'-Deoxy-5-hydroxymethylcytidine-5'-triphosphate (rxn00107)
Dichlobanil (cpd07925): formula C7H3Cl2N, charge 0, mass 171.0; SMILES N#Cc1c(Cl)cccc1Cl; InChIKey YOYAIZYFCNQIRF-UHFFFAOYSA-N; synonyms 2,6-Dichlorobenzonitrile; 2,6-dichlorobenzoic acid nitrile; 2,6-dichlorobenzonitrile; 2,6-dichlorophenyl cyanide; Dichlobenil; dichlobenil; KEGG C11040; MetaCyc CPD-19830
Chlorthiamid (cpd07926): formula C7H4Cl2NS, charge -1, mass 205.0; SMILES [NH-]C(=S)c1c(Cl)cccc1Cl; InChIKey KGKGSIUWJCAFPX-UHFFFAOYSA-M; synonyms 2,6-Dichlorothiobenzamide; KEGG C11041
Hexachlorobenzene (cpd07927): formula C6Cl6, charge 0, mass 282.0; SMILES Clc1c(Cl)c(Cl)c(Cl)c(Cl)c1Cl; InChIKey CKAPSXZOOQJIBF-UHFFFAOYSA-N; synonyms 1,2,3,4,5,6-hexachlorobenzene; HCB; KEGG C11042; MetaCyc CPD-24462
Methoxychlor (cpd07928): formula C16H15Cl3O2, charge 0, mass 344.0; SMILES COc1ccc(C(c2ccc(OC)cc2)C(Cl)(Cl)Cl)cc1; InChIKey IAKOZHOLGAGEJT-UHFFFAOYSA-N; KEGG C11043
2,2',4,4',5-Pentachlorodiphenyl ether (cpd07929): formula C12H5Cl5O, charge 0, mass 340.0; SMILES Clc1ccc(Oc2cc(Cl)c(Cl)cc2Cl)c(Cl)c1; InChIKey AVURWLKSFZBANQ-UHFFFAOYSA-N; synonyms 1,2,4-Trichloro-5-(2,4-dichlorophenoxy)benzene; KEGG C11044
Aspartame (cpd07930): formula C14H18N2O5, charge 0, mass 294.0; SMILES COC(=O)[C@H](Cc1ccccc1)NC(=O)[C@@H]([NH3+])CC(=O)[O-]; InChIKey IAOZJIPTCAWIRG-QWRGUYRKSA-N; KEGG C11045; MetaCyc CPD-5583; reaction: H2O + Aspartame <=> H+ + Methanol + Asp-Phe (rxn59139)
3-Acetyl-1-tigloylazadirachtinin (cpd07931): formula C35H44O16, charge 0, mass 720.0; SMILES C/C=C(\C)C(=O)O[C@H]1C[C@@H](OC(C)=O)[C@@]2(C(=O)OC)CO[C@H]3[C@H]4O[C@]5(C)[C@H]6C[C@H](O[C@@H]7OC=C[C@@]76O)[C@]5(O)[C@@]4(C)[C@H]4[C@]1(CO[C@]4(O)C(=O)OC)[C@@H]32; InChIKey PRHIFRRGZHSCGI-WKVRWLKDSA-N; synonyms Azadirachtinin; KEGG C11047
Brassicanal A (cpd07932): formula C10H9NOS, charge 0, mass 191.0; SMILES CSc1[nH]c2ccccc2c1C=O; InChIKey QSSMEVWVRIEBSR-UHFFFAOYSA-N; KEGG C11048
24-epi-Brassinolide (cpd07933): formula C28H48O6, charge 0, mass 480.0; SMILES CC(C)[C@@H](C)[C@@H](O)[C@H](O)[C@@H](C)[C@H]1CC[C@H]2[C@@H]3COC(=O)[C@H]4C[C@H](O)[C@H](O)C[C@]4(C)[C@H]3CC[C@]12C; InChIKey IXVMHGVQKLDRKH-QHBHMFGVSA-N; synonyms 24-epibrassinolide; KEGG C11049; MetaCyc CPD-11835; reaction: 3-phosphoadenylylsulfate + 24-epi-Brassinolide <=> Adenosine 3-5-bisphosphate + 24-Epibrassinolide-Sulfates (rxn21176)
25-Hydroxy-24-epi-brassinolide (cpd07934): formula C28H48O7, charge 0, mass 496.0; SMILES C[C@H]([C@@H](O)[C@H](O)[C@H](C)C(C)(C)O)[C@H]1CC[C@H]2[C@@H]3COC(=O)[C@H]4C[C@H](O)[C@H](O)C[C@]4(C)[C@H]3CC[C@]12C; InChIKey IGZXDKCXHICLQE-LSYAKQBXSA-N; KEGG C11050
26-Hydroxy-24-epi-brassinolide (cpd07935): formula C28H48O7, charge 0, mass 496.0; SMILES CC(CO)[C@@H](C)[C@@H](O)[C@H](O)[C@@H](C)[C@H]1CC[C@H]2[C@@H]3COC(=O)[C@H]4C[C@H](O)[C@H](O)C[C@]4(C)[C@H]3CC[C@]12C; InChIKey WPKOZIBAIWHRJZ-SMYQFUGUSA-N; KEGG C11051
7-Ethoxycoumarin (cpd07936): formula C11H10O3, charge 0, mass 190.0; SMILES CCOc1ccc2ccc(=O)oc2c1; InChIKey LIFAQMGORKPVDH-UHFFFAOYSA-N; KEGG C11052
9,10-Dihydrokadsurenone (cpd07937): formula C21H26O5, charge 0, mass 358.0; SMILES CCCC1=C[C@@]2(OC)C(=CC1=O)O[C@H](c1ccc(OC)c(OC)c1)[C@H]2C; InChIKey SLMFJWTXIZCNBN-UBWHGVKJSA-N; KEGG C11053
Spinosyn B (cpd07939): formula C40H64NO10, charge 1, mass 718.0; SMILES CC[C@H]1CCC[C@H](O[C@H]2CC[C@H]([NH2+]C)[C@@H](C)O2)[C@@H](C)C(=O)C2=C[C@@H]3[C@@H](C=C[C@@H]4C[C@@H](O[C@@H]5O[C@@H](C)[C@H](OC)[C@@H](OC)[C@H]5OC)C[C@@H]34)[C@@H]2CC(=O)O1; InChIKey VESRDXZDAAOUHS-KXRJSVEISA-O; synonyms (2R,3aS,5aR,5bS,9S,13S,14R,16aS,16bR)-9-ethyl-14-methyl-13-{[(2R,5S,6R)-6-methyl-5-(methylamino)tetrahydro-2H-pyran-2-yl]oxy}-7,15-dioxo-2,3,3a,5a,5b,6,7,9,10,11,12,13,14,15,16a,16b-hexadecahydro-1H-as-indaceno[3,2-d]oxacyclododecin-2-yl 6-deoxy-2,3,4-tri-O-methyl-alpha-L-mannopyranoside; KEGG C11055; MetaCyc CPD-25535
Spinosyn D (cpd07940): formula C42H68NO10, charge 1, mass 746.0; SMILES CC[C@H]1CCC[C@H](O[C@H]2CC[C@H]([NH+](C)C)[C@@H](C)O2)[C@@H](C)C(=O)C2=C[C@@H]3[C@@H](C=C(C)[C@@H]4C[C@@H](O[C@@H]5O[C@@H](C)[C@H](OC)[C@@H](OC)[C@H]5OC)C[C@@H]34)[C@@H]2CC(=O)O1; InChIKey RDECBWLKMPEKPM-PSCJHHPTSA-O; synonyms A 83543D; Spinosad factor D; KEGG C11056; MetaCyc CPD-13386; reaction: S-Adenosyl-L-methionine + Spinosyn A <=> S-Adenosyl-homocysteine + H+ + Spinosyn D (rxn59886)
3,4,3',4'-Tetrachlorobiphenyl (cpd07941): formula C12H6Cl4, charge 0, mass 290.0; SMILES Clc1ccc(-c2ccc(Cl)c(Cl)c2)cc1Cl; InChIKey UQMGJOKDKOLIDP-UHFFFAOYSA-N; synonyms PCB 77; KEGG C11057
1,2,3,4-TCDD (cpd07942): formula C12H4Cl4O2, charge 0, mass 320.0; SMILES Clc1c(Cl)c(Cl)c2c(c1Cl)Oc1ccccc1O2; InChIKey DJHHDLMTUOLVHY-UHFFFAOYSA-N; synonyms 1,2,3,4-Tetrachlorodibenzo-p-dioxin; 1,2,3,4-Tetrachlorodibenzodioxin; KEGG C11058
1,3,6,8-TCDD (cpd07943): formula C12H4Cl4O2, charge 0, mass 320.0; SMILES Clc1cc(Cl)c2c(c1)Oc1c(Cl)cc(Cl)cc1O2; InChIKey OTQFXRBLGNEOGH-UHFFFAOYSA-N; synonyms 1,3,6,8-Tetrachlorodibenzo-p-dioxin; 1,3,6,8-Tetrachlorodibenzodioxin; KEGG C11059
Retinoyl glucuronide (cpd07945): formula C26H35O8, charge -1, mass 475.0; SMILES CC1=C(/C=C/C(C)=C/C=C/C(C)=C/C(=O)O[C@@H]2O[C@H](C(=O)[O-])[C@@H](O)[C@H](O)[C@H]2O)C(C)(C)CCC1; InChIKey MTGFYEHKPMOVNE-NEFMKCFNSA-M; synonyms 1-O-(all-trans-retinoyl)-beta-D-glucuronide(1-); 1-O-[(2E,4E,6E,8E)-3,7-dimethyl-9-(2,6,6-trimethylcyclohex-1-en-1-yl)nona-2,4,6,8-tetraenoyl]-beta-D-glucopyranuronate; O(15)-[(2S,3R,4S,5S,6S)-6-carboxylato-3,4,5-trihydroxytetrahydro-2H-pyran-2-yl]retinoic acid; all-trans-Retinoyl-beta-glucuronide; all-trans-retinoyl-1-O-(beta-D-glucuronate); all-trans-retinoyl-beta-glucuronide(1-); KEGG C11061; ChEBI 139181; BiGG retnglc; reaction: UDPglucuronate + Tretin M <=> UDP + Retinoyl glucuronide (rxn02078)
MC-338 (cpd07947): formula C12H6Cl3NO3, charge 0, mass 317.0; SMILES O=[N+]([O-])c1ccc(Oc2c(Cl)cc(Cl)cc2Cl)cc1; InChIKey XQNAUQUKWRBODG-UHFFFAOYSA-N; synonyms 2,4,6-Trichlorophenyl 4-nitrophenyl ether; Chlornitrofen; KEGG C11063
Preforan (cpd07948): formula C13H7F3N2O5, charge 0, mass 328.0; SMILES O=[N+]([O-])c1ccc(Oc2ccc(C(F)(F)F)cc2[N+](=O)[O-])cc1; InChIKey HHMCAJWVGYGUEF-UHFFFAOYSA-N; synonyms Fluorodifen; KEGG C11064
Nitrofen (cpd07949): formula C12H7Cl2NO3, charge 0, mass 283.0; SMILES O=[N+]([O-])c1ccc(Oc2ccc(Cl)cc2Cl)cc1; InChIKey XITQUSLLOSKDTB-UHFFFAOYSA-N; KEGG C11065
MC-4379 (cpd07950): formula C14H9Cl2NO5, charge 0, mass 341.0; SMILES COC(=O)c1cc(Oc2ccc(Cl)cc2Cl)ccc1[N+](=O)[O-]; InChIKey SUSRORUBZHMPCO-UHFFFAOYSA-N; synonyms Bifenox; KEGG C11066
MC-3761 (cpd07951): formula C14H8Cl3NO5, charge 0, mass 375.0; SMILES COC(=O)c1cc(Oc2c(Cl)cc(Cl)cc2Cl)ccc1[N+](=O)[O-]; InChIKey KZPZKNHAIWLBJQ-UHFFFAOYSA-N; KEGG C11067
MC-5127 (cpd07952): formula C15H11Cl2NO5, charge 0, mass 355.0; SMILES CCOC(=O)c1cc(Oc2ccc(Cl)cc2Cl)ccc1[N+](=O)[O-]; InChIKey KIDNVGVZYUJAHZ-UHFFFAOYSA-N; KEGG C11068
MC-6063 (cpd07953): formula C14H9ClFNO5, charge 0, mass 325.0; SMILES COC(=O)c1cc(Oc2ccc(F)cc2Cl)ccc1[N+](=O)[O-]; InChIKey ROCVQRONLLDHFQ-UHFFFAOYSA-N; KEGG C11069
MC-7181 (cpd07954): formula C14H8Cl2FNO5, charge 0, mass 359.0; SMILES COC(=O)c1cc(Oc2c(F)cc(Cl)cc2Cl)ccc1[N+](=O)[O-]; InChIKey VDTUHFXWUUZATR-UHFFFAOYSA-N; KEGG C11070
Matacil (cpd07955): formula C11H16N2O2, charge 0, mass 208.0; SMILES CNC(=O)Oc1ccc(N(C)C)c(C)c1; InChIKey IMIDOCRTMDIQIJ-UHFFFAOYSA-N; synonyms Aminocarb; KEGG C11071
THTA (cpd07956): formula C6H9O2S, charge -1, mass 145.0; SMILES O=C([O-])CC1CCCS1; InChIKey YNFYCBDMMKUYKX-UHFFFAOYSA-M; synonyms 2-Tetrahydrothiopheneacetic acid; KEGG C11072
Benfuracarb (cpd07957): formula C20H30N2O5S, charge 0, mass 410.0; SMILES CCOC(=O)CCN(SN(C)C(=O)Oc1cccc2c1OC(C)(C)C2)C(C)C; InChIKey FYZBOYWSHKHDMT-UHFFFAOYSA-N; KEGG C11073
THTC (cpd07958): formula C5H7O2S, charge -1, mass 131.0; SMILES O=C([O-])C1CCCS1; InChIKey MZOYMQRKTJRHGJ-UHFFFAOYSA-M; synonyms 2-n-Tetrahydrothiophenecarboxylic acid; KEGG C11074
Carbetamide (cpd07959): formula C12H16N2O3, charge 0, mass 236.0; SMILES CCNC(=O)[C@H](C)OC(=O)Nc1ccccc1; InChIKey AMRQXHFXNZFDCH-VIFPVBQESA-N; KEGG C11075
DTHT (cpd07960): formula C16H32S, charge 0, mass 256.0; SMILES CCCCCCCCCCCCC1CCCS1; InChIKey OGNMSZFPUKYWMR-UHFFFAOYSA-N; synonyms 2-N-Dodecyltetrahydrothiophene; KEGG C11076
Diethofencarb (cpd07961): formula C14H21NO4, charge 0, mass 267.0; SMILES CCOc1ccc(NC(=O)OC(C)C)cc1OCC; InChIKey LNJNFVJKDJYTEU-UHFFFAOYSA-N; KEGG C11077
Fenoxycarb (cpd07962): formula C17H19NO4, charge 0, mass 301.0; SMILES CCOC(=O)NCCOc1ccc(Oc2ccccc2)cc1; InChIKey HJUFTIJOISQSKQ-UHFFFAOYSA-N; KEGG C11078
Pirimicarb (cpd07963): formula C11H18N4O2, charge 0, mass 238.0; SMILES Cc1nc(N(C)C)nc(OC(=O)N(C)C)c1C; InChIKey YFGYUFNIOHWBOB-UHFFFAOYSA-N; KEGG C11079
Cartap (cpd07964): formula C7H16N3O2S2, charge 1, mass 238.0; SMILES C[NH+](C)C(CSC(N)=O)CSC(N)=O; InChIKey IRUJZVNXZWPBMU-UHFFFAOYSA-O; KEGG C11080
EPTC (cpd07965): formula C9H19NOS, charge 0, mass 189.0; SMILES CCCN(CCC)C(=O)SCC; InChIKey GUVLYNGULCJVDO-UHFFFAOYSA-N; synonyms s-ethyl-N,N-dipropylthiocarbamate; s-ethyl-dipropylthiocarbamate; S-Ethyl dipropylthiocarbamate; KEGG C11081; MetaCyc CPD-9360
UTHT (cpd07966): formula C15H30S, charge 0, mass 242.0; SMILES CCCCCCCCCCCC1CCCS1; InChIKey TXCPNHXTBUNQDW-UHFFFAOYSA-N; synonyms 2-N-Undecyltetrahydrothiophene; KEGG C11082
Fenothiocarb (cpd07967): formula C13H19NO2S, charge 0, mass 253.0; SMILES CN(C)C(=O)SCCCCOc1ccccc1; InChIKey HMIBKHHNXANVHR-UHFFFAOYSA-N; KEGG C11084
Fenothiocarb sulfoxide (cpd07968): formula C13H19NO3S, charge 0, mass 269.0; SMILES CN(C)C(=O)S(=O)CCCCOc1ccccc1; InChIKey WGIJTANMVWTGKB-UHFFFAOYSA-N; KEGG C11085
Ordram (cpd07969): formula C9H17NOS, charge 0, mass 187.0; SMILES CCSC(=O)N1CCCCCC1; InChIKey DEDOPGXGGQYYMW-UHFFFAOYSA-N; synonyms Molinate; KEGG C11086
Orbencarb (cpd07970): formula C12H16ClNOS, charge 0, mass 257.0; SMILES CCN(CC)C(=O)SCc1ccccc1Cl; InChIKey LLLFASISUZUJEQ-UHFFFAOYSA-N; KEGG C11087
Dichloroacetylene (cpd07972): formula C2Cl2, charge 0, mass 94.0; SMILES ClC#CCl; InChIKey ZMJOVJSTYLQINE-UHFFFAOYSA-N; KEGG C11089
Endosulfan (cpd07973): formula C9H6Cl6O3S, charge 0, mass 404.0; SMILES O=S1OCC2C(CO1)C1(Cl)C(Cl)=C(Cl)C2(Cl)C1(Cl)Cl; InChIKey RDYMFSUJUZBWLH-UHFFFAOYSA-N; synonyms Benzoepin; KEGG C11090